MNXR193281: beta-ketoacyl-[acyl-carrier-protein] synthase II

Reaction: a (12S)-12-methyltetradecanoyl-[acp] + H(+) + a malonyl-[acp] = a (14S)-14-methyl-3-oxohexadecanoyl-[acp] + CO2 + a soluble [acyl-carrier protein]
Mass and charge balanced.
Compounds:
- a (12S)-12-methyltetradecanoyl-[acp] (MNXM1133787; metacycM:12-methyltetradecanoyl-ACPs), C29H53N3O9PS*2, charge -1, SMILES [*]N[C@@H](COP(=O)([O-])OCC(C)(C)[C@@H](O)C(=O)NCCC(=O)NCCSC(=O)CCCCCCCCCC[C@@H](C)CC)C([*])=O
- H(+) (MNXM1; mnx:PROTON), H, charge 1, SMILES [H+]
- a malonyl-[acp] (MNXM731939; metacycM:MALONYL-ACP), C17H26N3O11PS*2, charge -2, SMILES [*]N[C@@H](COP(=O)([O-])OCC(C)(C)[C@@H](O)C(=O)NCCC(=O)NCCSC(=O)CC(=O)[O-])C([*])=O
- a (14S)-14-methyl-3-oxohexadecanoyl-[acp] (MNXM1133793; metacycM:14-Methyl-3-Oxohexadecanoyl-ACPs), C31H55N3O10PS*2, charge -1, SMILES [*]N[C@@H](COP(=O)([O-])OCC(C)(C)[C@@H](O)C(=O)NCCC(=O)NCCSC(=O)CC(=O)CCCCCCCCCC[C@@H](C)CC)C([*])=O
- CO2 (MNXM13; chebi:16526), CO2, charge 0, SMILES O=C=O
- a soluble [acyl-carrier protein] (MNXM740695; metacycM:ACP), C14H25N3O8PS*2, charge -1, SMILES [*]N[C@@H](COP(=O)([O-])OCC(C)(C)[C@@H](O)C(=O)NCCC(=O)NCCS)C([*])=O
EC numbers: 2.3.1.179 (beta-ketoacyl-[acyl-carrier-protein] synthase II)

The same reaction in each source database:
- MetaCyc RXN-21634: a (12S)-12-methyltetradecanoyl-[acp] + a malonyl-[acp] + H+ => a (14S)-14-methyl-3-oxohexadecanoyl-[acp] + CO2 + a soluble [acyl-carrier protein]
